Complex: GHSR1a-GHSR1b complex
Species: Homo sapiens
Database: CORUM
Description: The ghrelin receptor (GRLN-R), formally known as the growth hormone secretagogue receptor type 1a (GHS-R1a), is a constitutively active G protein-coupled receptor (GPCR) , originally identified by its role in mediating growth hormone secretagogue (GHS)-induced release of growth hormone from the pituitary. The human GRLN-R consists of 366 amino acids with seven transmembrane domains and has a truncated splice variant GHS-R1b consisting of 289 amino acids. GHS-R1b has only five predicted transmembrane regions and fails to bind GHSs. GRLN-R can form homodimers and GRLN-R/GHS-R1b heterodimers, but ghrelin-induced conformational changes were only detected in the GRLN-R homodimers (PMID: 17229547). GHSR is alternatively spliced, this complex contains both splice variants 1a and 1b.
Synonyms: GHSR1a-GHSR1b heterodimer
Functions: G protein-coupled receptor signaling pathway
Cell line: HEK 293 cells
Purification: bioluminescence resonance energy transfer; coimmunoprecipitation
Reference: PMID 17229547

Subunits (1):
- GHSR (growth hormone secretagogue receptor): Growth hormone secretagogue receptor type 1
